methanesulfonate monooxygenase (FMNH2)
Rhea reaction RHEA:29307

Enzyme classification: EC 1.14.14.34, methanesulfonate monooxygenase (FMNH2)
Equation: methanesulfonate + FMNH2 + O2 = FMN + sulfite + formaldehyde + H2O + 2 H(+)
Left side:
- methanesulfonate: CHEBI:25224; formula CH3O3S, charge -1; SMILES CS(=O)(=O)[O-]
- FMNH2 [FMNH2(2−)]: CHEBI:57618; formula C17H21N4O9P, charge -2; SMILES Cc1cc2c(cc1C)N(C[C@H](O)[C@H](O)[C@H](O)COP(=O)([O-])[O-])c1[nH]c(=O)[nH]c(=O)c1N2
- O2 [dioxygen]: CHEBI:15379; formula O2, charge 0; SMILES O=O
Right side:
- FMN [FMN(3−)]: CHEBI:58210; formula C17H18N4O9P, charge -3; SMILES Cc1cc2nc3c(=O)[n-]c(=O)nc-3n(C[C@H](O)[C@H](O)[C@H](O)COP(=O)([O-])[O-])c2cc1C
- sulfite: CHEBI:17359; formula O3S, charge -2; SMILES O=S([O-])[O-]
- formaldehyde: CHEBI:16842; formula CH2O, charge 0; SMILES C=O
- H2O [water]: CHEBI:15377; formula H2O, charge 0; SMILES O
- 2 x H(+) [hydron]: CHEBI:15378; formula H, charge 1; SMILES [H+]
Reaction SMILES (left to right): CS(=O)(=O)[O-].CC1=C(C)C=C2C(=C1)NC1=C(NC(=O)NC1=O)N2C[C@H](O)[C@H](O)[C@H](O)COP(=O)([O-])[O-].O=O>>CC1=C(C)C=C2C(=C1)/N=C1/C(=O)[N-]C(=O)N=C1N2C[C@H](O)[C@H](O)[C@H](O)COP(=O)([O-])[O-].O=S([O-])[O-].[H]C([H])=O.[H]O[H].[H+].[H+]
Status: approved, chemically balanced.
Gene Ontology function: GO:0008726 alkanesulfonate monooxygenase activity
Cross-references: MetaCyc RXN-18086; KEGG R10206
Specific form of: an alkanesulfonate + FMNH2 + O2 = an aldehyde + FMN + sulfite + H2O + 2 H(+) (RHEA:23064)

Literature: PMID:10480865, PMID:10049377, PMID:12835925
